Kinetic measurements of one enzymatic reaction
Cucumis sativus: glycerol kinase (EC 2.7.1.30), A0A0A0KA32. Source: Glycerol metabolism in higher plants: glycerol kinase (PMID 3032191).
  - forward direction; tissue radicle; cofactor Mg2+; rate law Sequential; 37 °C; concentration(Mg2+) 0.004 M, Vmax 7e-13 ± 3.167e-13 mol/s, concentration(Glycerol) 0.0001 M, Km(CTP) 0.000515 ± 0.000165 M, concentration(unknown compound) 1.2 mg/ml

Reaction: CTP + Glycerol <-> sn-Glycerol 3-phosphate + CDP (SABIO-RK)